Drc2 mouse PMID:35844805
Organism: Mus musculus
Type: Gene Ontology causal activity model

Steps, upstream to downstream:
1. activity of Drc2 [direct assay: PMID 35844805]
   is causally upstream of or within cell cycle [direct assay: PMID 35844805]
2. activity of Drc2 [mutant phenotype: PMID 35844805]
   is causally upstream of or within brain development [mutant phenotype: PMID 35844805]
3. activity of Drc2 [mutant phenotype: PMID 35844805]
   is causally upstream of or within step 4 (response to chemical) [mutant phenotype: PMID 35844805]
4. response to chemical
   input: urethane [PMID 35844805]
5. activity of Drc2 [direct assay: PMID 35844805]
   is causally upstream of or within cell population proliferation [direct assay: PMID 35844805]
6. activity of Drc2 [direct assay: PMID 35844805]
   is causally upstream of or within step 7 (ubiquitin-dependent protein catabolic process) [direct assay: PMID 35844805]
7. ubiquitin-dependent protein catabolic process
   input: Myc [PMID 35844805]
8. activity of Drc2 [direct assay: PMID 35844805]
   is causally upstream of or within establishment of protein localization [direct assay: PMID 35844805]
9. activity of Drc2 [mutant phenotype: PMID 35844805]
   is causally upstream of or within viral gene expression [mutant phenotype: PMID 35844805]
10. activity of Drc2 [mutant phenotype: PMID 35844805]
   is causally upstream of or within phosphatidylinositol 3-kinase/protein kinase B signal transduction [mutant phenotype: PMID 35844805]

Gene products: Drc2, Myc